Relations of Homo sapiens PROK1 in Comparative Toxicogenomics Database, through Pathway Commons
This database curates links between chemicals and genes. Its gene-to-gene pairs are inferred by rule, often only because both genes are linked to the same chemical, so the cited papers may not show a direct effect.

PROK1 is affected by CGP 52608 [PMID 28238834]; Resveratrol [PMID 23557933]; S-(1,2-dichlorovinyl)-L-cysteine [PMID 35811015]; benzo[a]pyrene [PMID 27901495]; cetrorelix [PMID 18160741]; desogestrel [PMID 18160741]; dibenzothiophene [PMID 33314207]; entinostat [PMID 27188386]; progesterone [PMID 21540246]; testosterone enanthate [PMID 18160741]; triclosan [PMID 30510588]; valproic acid [PMID 25979313].
PROK1 is in a complex with RORA.